MNXR164964: [histone H3]-lysine(36) N-trimethyltransferase

Reaction: a [histone H3]-L-lysine-36 (MNXM1089742) + 3 S-adenosyl-L-methionine (MNXM1363767) = a [histone H3] N6,N6,N6-trimethyl-L-lysine-36 (MNXM1089745) + 3 S-adenosyl-L-homocysteine (MNXM1102167) + 3 H(+) (MNXM1)
Mass and charge balanced.
Compounds:
- a [histone H3]-L-lysine-36 (MNXM1089742; metacycM:Histone-H3-K36), C6H13N2O*2, charge 1, SMILES [*]N[C@@H](CCCC[NH3+])C([*])=O
- S-adenosyl-L-methionine (MNXM1363767; chebi:59789), C15H23N6O5S, charge 1, SMILES C[S+](CC[C@H]([NH3+])C(=O)[O-])C[C@H]1O[C@@H](N2C=NC3=C2N=CN=C3N)[C@H](O)[C@@H]1O
- a [histone H3] N6,N6,N6-trimethyl-L-lysine-36 (MNXM1089745; metacycM:Histone-H3-K36m3), C9H19N2O*2, charge 1, SMILES [*]N[C@@H](CCCC[N+](C)(C)C)C([*])=O
- S-adenosyl-L-homocysteine (MNXM1102167; chebi:57856), C14H20N6O5S, charge 0, SMILES NC1=NC=NC2=C1N=CN2[C@@H]1O[C@H](CSCC[C@H]([NH3+])C(=O)[O-])[C@@H](O)[C@H]1O
- H(+) (MNXM1; mnx:PROTON), H, charge 1, SMILES [H+]
EC numbers: 2.1.1.359 ([histone H3]-lysine(36) N-trimethyltransferase)

The same reaction in each source database:
- MetaCyc RXN-20619: 3 S-adenosyl-L-methionine + a [histone H3]-L-lysine-36 => 3 S-adenosyl-L-homocysteine + a [histone H3] N6,N6,N6-trimethyl-L-lysine-36 + 3 H+
